Regulated operon: yaaH
Species: Bacillus subtilis 168
Database: DBTBS 4.1

Genes
Genes Synonyms Direction Genome position Function COG ID
yaaH
- 23868..25151 COG3858R

Operon evidence: Northern blotting (1.5 kb transcript)
Reference: Kodama T, et al. (1999), BSORF

Promoters

Binding factor Regulation Location Absolute position Binding seq.(cis-element) Experimental evidence
SigE Promoter -40:+3 25182..25224 ATAAACATGATCAGCGCTTTTCTTTCATACATTGATAGCGATA Kodama T, et al. (1999): NB PE
Kobayashi K, et al. (2001): AR

Terminator

Terminator sequence Absolute position Position from stop codon Free energy [kcal/mol] Downstream of
AAAAAGACGTTTCGATAATTTGGAAACGTCTTTTTTTCATGGGGG
     >>>>>>>>         <<<<<<<<
23856..23880
-12..12
-11.7
yaaH
